Relations of Homo sapiens INTS8 in Comparative Toxicogenomics Database, through Pathway Commons
Pathway Commons computed the links between genes from records about chemicals. Many just mean that two genes share a chemical or a treatment in the cited papers.

INTS8 has its state changed by AQP7 [PMID 11972053, 32406909]; AQP9 [PMID 11972053, 19341753, 32406909]; AS3MT [PMID 28537708, 32406909]; CTSL [PMID 23968587, 32406909]; GSTO1 [PMID 16930657, 32406909]; PNP [PMID 12928150, 19248796, 32406909]; SLCO1B1 [PMID 16479312, 32406909].
INTS8 is affected by (-)-epigallocatechin 3-gallate [PMID 22079256]; N(alpha)-methyl-L-tryptophan [PMID 31054353]; Salinomycin [PMID 19682730]; acrolein [PMID 32699268]; aflatoxin B1 [PMID 30157460]; alpha-pinene [PMID 32699268]; arsenite(3-) [PMID 32406909]; benzo[e]pyrene [PMID 30157460]; bisphenol A [PMID 33376534]; dicrotophos [PMID 28302478]; doxorubicin [PMID 29803840]; lead(0) [PMID 28903495]; methapyrilene [PMID 30157460]; methylparaben [PMID 31745603]; ozone [PMID 32699268]; potassium chromate [PMID 22079256]; quercetin [PMID 21632981]; valproic acid [PMID 23179753, 25979313]; volatile organic compound [PMID 32699268].
INTS8 is in a complex with G3BP1.